RHEA:73163: FAD(out) + NAD(+)(in) = FAD(in) + NAD(+)(out)

Left side:
- FAD [FAD(3−)] (outside): CHEBI:57692; formula C27H30N9O15P2, charge -3; SMILES Cc1cc2nc3c(=O)[n-]c(=O)nc-3n(C[C@H](O)[C@H](O)[C@H](O)COP(=O)([O-])OP(=O)([O-])OC[C@H]3O[C@@H](n4cnc5c(N)ncnc54)[C@H](O)[C@@H]3O)c2cc1C
- NAD(+) [NAD(1−)] (inside): CHEBI:57540; formula C21H26N7O14P2, charge -1; SMILES NC(=O)c1ccc[n+]([C@@H]2O[C@H](COP(=O)([O-])OP(=O)([O-])OC[C@H]3O[C@@H](n4cnc5c(N)ncnc54)[C@H](O)[C@@H]3O)[C@@H](O)[C@H]2O)c1
Right side:
- FAD [FAD(3−)] (inside): CHEBI:57692; formula C27H30N9O15P2, charge -3; SMILES Cc1cc2nc3c(=O)[n-]c(=O)nc-3n(C[C@H](O)[C@H](O)[C@H](O)COP(=O)([O-])OP(=O)([O-])OC[C@H]3O[C@@H](n4cnc5c(N)ncnc54)[C@H](O)[C@@H]3O)c2cc1C
- NAD(+) [NAD(1−)] (outside): CHEBI:57540; formula C21H26N7O14P2, charge -1; SMILES NC(=O)c1ccc[n+]([C@@H]2O[C@H](COP(=O)([O-])OP(=O)([O-])OC[C@H]3O[C@@H](n4cnc5c(N)ncnc54)[C@H](O)[C@@H]3O)[C@@H](O)[C@H]2O)c1
Reaction SMILES (left to right): CC1=CC2=C(C=C1C)N(C[C@H](O)[C@H](O)[C@H](O)COP(=O)([O-])OP(=O)([O-])OC[C@H]1O[C@@H](N3C=NC4=C3N=CN=C4N)[C@H](O)[C@@H]1O)C1=NC(=O)[N-]C(=O)C1=N2.NC(=O)C1=CC=C[N+]([C@@H]2O[C@H](COP(=O)([O-])OP(=O)([O-])OC[C@H]3O[C@@H](N4C=NC5=C4N=CN=C5N)[C@H](O)[C@@H]3O)[C@@H](O)[C@H]2O)=C1>>CC1=CC2=C(C=C1C)N(C[C@H](O)[C@H](O)[C@H](O)COP(=O)([O-])OP(=O)([O-])OC[C@H]1O[C@@H](N3C=NC4=C3N=CN=C4N)[C@H](O)[C@@H]1O)C1=NC(=O)[N-]C(=O)C1=N2.NC(=O)C1=CC=C[N+]([C@@H]2O[C@H](COP(=O)([O-])OP(=O)([O-])OC[C@H]3O[C@@H](N4C=NC5=C4N=CN=C5N)[C@H](O)[C@@H]3O)[C@@H](O)[C@H]2O)=C1
Status: approved, transport across a membrane, chemically balanced.
Comment: According to PMID:22185573, it is not clear if the antiporter activity is affected by the membrane potential or by the proton electrochemical gradient.

Enzymes curated in Swiss-Prot (2 proteins, 2 organisms):
- Homo sapiens (Human): SLC25A17, Peroxisomal membrane protein PMP34 (O43808; experimental; PMID:22185573)
- Mus musculus (Mouse): Slc25a17, Peroxisomal membrane protein PMP34 (O70579; by similarity)

Literature: PMID:22185573
